Organism: Synechococcus sp. (strain JA-2-3B'a(2-13)) (Cyanobacteria bacterium Yellowstone B-Prime)

Member: Glycerol-3-phosphate dehydrogenase [NAD(P)+], gene gpsA (CYB_0350), UniProt Q2JPE4, EC 1.1.1.94
  dihydroxyacetone phosphate + NADH + H(+) => sn-glycerol 3-phosphate + NAD(+) [RHEA:11092]
  dihydroxyacetone phosphate + NADPH + H(+) => sn-glycerol 3-phosphate + NADP(+) [RHEA:11096]
  Location: Cytoplasm
  Evidence for the pathway: by sequence model

Pathway: glycerophospholipid metabolism (membrane lipid metabolism) in Synechococcus sp. (strain JA-2-3B'a(2-13)) (Cyanobacteria bacterium Yellowstone B-Prime).
